Organism: Homo sapiens
Source: CancerGeneCensus, chr band

Members (4):
CD274, JAK2, PDCD1LG2, PTPRD

Category: 9p24.1